Reaction: ATP + D-2'-Deoxycarbocyclic guanosine <-> ADP + D-2'-Deoxycarbocyclic guanosine 5'-phosphate (SABIO-RK)

Homo sapiens: deoxycytidine kinase (EC 2.7.1.74).
  - ATP + D-2'-Deoxycarbocyclic guanosine => D-2'-Deoxycarbocyclic guanosine 5'-phosphate + ADP; rate law Michaelis-Menten; recombinant; pH 7.4, 37 °C; concentration(D-2'-Deoxycarbocyclic guanosine) 1e-07 to 1e-05 M, Km(D-2'-Deoxycarbocyclic guanosine) 0.00198 M, concentration(ATP) 0.00678 M, Vmax 0.00012 mol s^-1 g^-1
Homo sapiens: 5'-nucleotidase (EC 3.1.3.5).
  - ATP + D-2'-Deoxycarbocyclic guanosine => ADP + D-2'-Deoxycarbocyclic guanosine 5'-phosphate; rate law Michaelis-Menten; recombinant; pH 6.5; Vmax 0.0007111 mol s^-1 g^-1, Km(D-2'-Deoxycarbocyclic guanosine) 0.031 M, concentration(ATP) 0.005 M